# NAD biosynthesis I (from aspartate) (PYRIDNUCSYN-PWY)

Organism: Pseudomonas aeruginosa PAO1
Source: PAMDB

## Proteins
NH(3)-dependent NAD(+) synthetase (nadE, PA4920); Quinolinate synthase A (nadA, PA1004); Nicotinate-nucleotide pyrophosphorylase [carboxylating] (nadC, PA4524)

## Metabolites
Hydrogen ion; ATP; AMP; Water; NAD+; Oxygen; Ammonium; phosphate; diphosphate; Carbon dioxide; nicotinate adenine dinucleotide; Hydrogen peroxide; quinolinate; L-aspartate; glycerone phosphate; 2-iminosuccinate; L-glutamate; L-Glutamine; 5-phospho-α-D-ribose 1-diphosphate; β-nicotinate D-ribonucleotide